Text mining of the figure suggests these Homo sapiens genes: LOX, TES, EGF

Caption: Noteworthy, the inhibition of this pathway through COX-inhibitors leads to induction of apoptosis and tumor growth reduction (Figure ).
Paper: Searching new biomarkers in nipple aspirate fluid: peroxidation status and adhesive molecules to early identify breast cancer. F Mannello. BMC Proc. 2009;3(Suppl 5):S10-S10. PMC2727126, F1
Pathway figure: Noteworthy, the inhibition of this pathway through COX-inhibitors leads to induction of apoptosis and tumor growth reduction (Figure )
